SAM regulon
Chlorobaculum parvum NCIB 8327, RegPrecise 3

Biological process: Methionine biosynthesis
Effector: S-adenosylmethionine
Regulator family: RF00162
Regulog: SAM - Chlorobiales
Regulator type: RNA regulatory element
Size: 2 genes in 1 operons
Method: comparative genomics reconstruction; positions are relative to the first gene's start codon

Regulated operons:
Operon metY-metX
  Element: TATCATCCAGAAAGG... at -214 (score 84.7)
  metY (Cpar_0621): O-acetylhomoserine sulfhydrylase (EC 2.5.1.49)
  metX (Cpar_0622): Homoserine O-acetyltransferase (EC 2.3.1.31)
